RHEA:52756: glucosinolate gamma-glutamyl hydrolase

Enzyme classification: EC 3.4.19.16, glucosinolate gamma-glutamyl hydrolase
Equation: an S-[(1E)-1-(hydroxyimino)-omega-(methylsulfanyl)alkyl]-L-glutathione + H2O = an S-[(1E)-1-(hydroxyimino)-omega-(methylsulfanyl)alkyl]-L-cysteinylglycine + L-glutamate
Left side:
- an S-[(1E)-1-(hydroxyimino)-omega-(methylsulfanyl)alkyl]-L-glutathione: POLYMER:13138; formula C14H23N4O7S2(CH2)n, charge (-1)(0)n; polymer of CHEBI:136061
- H2O [water]: CHEBI:15377; formula H2O, charge 0; SMILES O
Right side:
- an S-[(1E)-1-(hydroxyimino)-omega-(methylsulfanyl)alkyl]-L-cysteinylglycine: POLYMER:13355; formula C9H17N3O4S2(CH2)n, charge (0)(0)n; polymer of CHEBI:136825
- L-glutamate [L-glutamate(1−)]: CHEBI:29985; formula C5H8NO4, charge -1; SMILES [NH3+][C@@H](CCC(=O)[O-])C(=O)[O-]
Status: approved, chemically balanced.
Cross-references: MetaCyc RXN-18176; KEGG R11792
Specific form of: an S-substituted glutathione + H2O = an S-substituted L-cysteinylglycine + L-glutamate (RHEA:59468)

Enzymes curated in Swiss-Prot (3 proteins, 1 organisms):
- Arabidopsis thaliana (Mouse-ear cress): GGP3, Gamma-glutamyl peptidase 3 (Q9M0A5; experimental; PMID:21712415); GGP2, Gamma-glutamyl peptidase 2 (Q9M0A6; by similarity); GGP1, Gamma-glutamyl peptidase 1 (Q9M0A7; experimental; PMID:21712415)

Literature: PMID:21712415
